Equation: (S)-lactate + oxaloacetate = (S)-malate + pyruvate
Left side:
- (S)-lactate: CHEBI:16651; formula C3H5O3, charge -1; SMILES C[C@H](O)C(=O)[O-]
- oxaloacetate [oxaloacetate(2−)]: CHEBI:16452; formula C4H2O5, charge -2; SMILES O=C([O-])CC(=O)C(=O)[O-]
Right side:
- (S)-malate [(S)-malate(2−)]: CHEBI:15589; formula C4H4O5, charge -2; SMILES O=C([O-])C[C@H](O)C(=O)[O-]
- pyruvate: CHEBI:15361; formula C3H3O3, charge -1; SMILES CC(=O)C(=O)[O-]
Reaction SMILES (left to right): C[C@H](O)C(=O)[O-].O=C([O-])CC(=O)C(=O)[O-]>>O=C([O-])C[C@H](O)C(=O)[O-].CC(=O)C(=O)[O-]
Status: approved, chemically balanced.

Literature: PMID:4333516, PMID:4289051

Enzyme classification: EC 1.1.99.7, lactate--malate transhydrogenase
Gene Ontology function: GO:0050042 lactate-malate transhydrogenase activity
Cross-references: MetaCyc LACTATE-MALATE-TRANSHYDROGENASE-RXN; KEGG R01447
Rhea entry RHEA:10984.
